Ortholog: acetate CoA-transferase
KEGG ortholog K19709
Symbol: ydiF
EC: 2.8.3.8

[Reactions catalysed]
* Butanoyl-CoA + Acetate <=> Butanoic acid + Acetyl-CoA (R01179)
* Acetoacetyl-CoA + Acetate <=> Acetoacetate + Acetyl-CoA (R01359)
* 3-Hydroxy-5-oxohexanoate + Acetyl-CoA <=> 3-Hydroxy-5-oxohexanoyl-CoA + Acetate (R07832)

[Pathways]
* Aminobenzoate degradation (map00627)
* Butanoate metabolism (map00650)
* Metabolic pathways (map01100)
* Microbial metabolism in diverse environments (map01120)

[Functional classification]
* Enzymes > 2. Transferases > 2.8  Transferring sulfur-containing groups > 2.8.3  CoA-transferases > 2.8.3.8  acetate CoA-transferase

[Genes in model organisms]
* Escherichia coli K-12 MG1655: ydiF

[Cross-references]
* COG: COG4670
* GO: 0008775

[References]
* Rangarajan ES et al. Crystallographic trapping of the glutamyl-CoA thioester intermediate of family I CoA transferases. J Biol Chem 280:42919-28 (2005) PMID:16253988
